MNXR145702: S-adenosyl-L-methionine:magnesium-protoporphyrin-IX O-methyltransferase

Reaction: S-adenosyl-L-homocysteine + Mg-Protoporphyrin IX 13-monomethyl ester = S-adenosyl-L-methionine + Mg-protoporphyrin IX
Mass and charge balanced.
Compounds:
- S-adenosyl-L-homocysteine (MNXM1102167; chebi:57856), C14H20N6O5S, charge 0, SMILES NC1=NC=NC2=C1N=CN2[C@@H]1O[C@H](CSCC[C@H]([NH3+])C(=O)[O-])[C@@H](O)[C@H]1O
- Mg-Protoporphyrin IX 13-monomethyl ester (MNXM741291; seedM:cpd02762), C35H33MgN4O4, charge -1, SMILES C=CC1=C(C)C2=N/C1=C\C1=C(C)C(CCC(=O)OC)=C3/C=C4\N=C(/C=C5/C(C)=C(C=C)/C(=C/2)N5[Mg]N13)C(C)=C4CCC(=O)[O-]
- S-adenosyl-L-methionine (MNXM1363767; chebi:59789), C15H23N6O5S, charge 1, SMILES C[S+](CC[C@H]([NH3+])C(=O)[O-])C[C@H]1O[C@@H](N2C=NC3=C2N=CN=C3N)[C@H](O)[C@@H]1O
- Mg-protoporphyrin IX (MNXM732749; seedM:cpd02216), C34H30MgN4O4, charge -2, SMILES C=CC1=C(C)C2=N/C1=C\C1=C(C)C(CCC(=O)[O-])=C3/C=C4\N=C(/C=C5/C(C)=C(C=C)/C(=C/2)N5[Mg]N13)C(C)=C4CCC(=O)[O-]
EC numbers: 2.1.1.11 (magnesium protoporphyrin IX methyltransferase)

The same reaction in each source database:
- ModelSEED rxn02959 (S-adenosyl-L-methionine:magnesium-protoporphyrin-IX O-methyltransferase; O-methyltransferase; R04237; S-adenosyl-L-methionine:magnesium-protoporphyrin-IX; magnesium protoporphyrin IX methyltransferase): S-Adenosyl-L-methionine + H+ + Mg-protoporphyrin IX = S-Adenosyl-homocysteine + Mg-Protoporphyrin IX 13-monomethyl ester
- ModelSEED rxn25973 (magnesium protoporphyrin IX methyltransferase; O-methyltransferase; RXN-MG-PROTOPORPHYRIN-METHYLESTER-SYN.d; S-adenosyl-L-methionine:magnesium-protoporphyrin-IX; S-adenosyl-L-methionine:magnesium-protoporphyrin-IX O-methyltransferase): S-Adenosyl-L-methionine + H+ + Mg-protoporphyrin IX = S-Adenosyl-homocysteine + Mg-Protoporphyrin IX 13-monomethyl ester
- ModelSEED rxn38512 (magnesium protoporphyrin IX methyltransferase; O-methyltransferase; RXN-MG-PROTOPORPHYRIN-METHYLESTER-SYN.c; S-adenosyl-L-methionine:magnesium-protoporphyrin-IX; S-adenosyl-L-methionine:magnesium-protoporphyrin-IX O-methyltransferase): S-Adenosyl-L-methionine + H+ + Mg-protoporphyrin IX = S-Adenosyl-homocysteine + Mg-Protoporphyrin IX 13-monomethyl ester
